MNXR206055: reaction in the MetaNetX namespace

Reaction: beta-D-mannose 6-phosphate (MNXM1103551) = 2 H(+) (MNXM1) + keto-D-fructose 6-phosphate (MNXM89629)
Mass and charge balanced.
Compounds:
- beta-D-mannose 6-phosphate (MNXM1103551; chebi:49728), C6H13O9P, charge 0, SMILES O=P(O)(O)OC[C@H]1O[C@@H](O)[C@@H](O)[C@@H](O)[C@@H]1O
- H(+) (MNXM1; mnx:PROTON), H, charge 1, SMILES [H+]
- keto-D-fructose 6-phosphate (MNXM89629; chebi:57579), C6H11O9P, charge -2, SMILES O=C(CO)[C@@H](O)[C@H](O)[C@H](O)COP(=O)([O-])[O-]

The same reaction in each source database:
- VMH MAN6PI: D-Mannose 6-phosphate => D-Fructose 6-phosphate
